ModelSEED biochemistry: compounds

buddlenol C (cpd45708): formula C32H38O12, charge 0, mass 614.645; SMILES COc1cc(C(O)C(CO)Oc2c(OC)cc(C3OCC4C(c5cc(OC)c(O)c(OC)c5)OCC34)cc2OC)ccc1O; InChIKey FITCDKVKQIBVRK-UHFFFAOYSA-N; synonyms guaiacylglycerol beta-syringaresinol ether; MetaCyc CPD-21980
buddlenol B (cpd45709): formula C31H36O11, charge 0, mass 584.619; SMILES COc1cc(C(O)C(CO)Oc2c(OC)cc(C3Oc4c(OC)cc(/C=C/CO)cc4C3CO)cc2OC)ccc1O; InChIKey LCXGTSCVCJANHX-AATRIKPKSA-N; synonyms threo-buddlenol B; MetaCyc CPD-21981
mazethramycin (cpd45710): formula C17H19N3O4, charge 0, mass 329.355; SMILES CNC(=O)/C=C/C1=CC2C(O)Nc3c(ccc(C)c3O)C(=O)N2C1; InChIKey VMOHRPRQENZZPX-GQCTYLIASA-N; MetaCyc CPD-25734
usabamycin A (cpd45711): formula C16H20N2O2, charge 0, mass 272.346; SMILES CC/C=C1\C[C@H]2CNc3c(OC)cccc3C(=O)N2C1; InChIKey VRTIPIUNHQTBEU-JVOXIWMLSA-N; MetaCyc CPD-25733
daphnetin 7-O-methyl ether 8-glucoside (cpd45712): formula C16H18O9, charge 0, mass 354.313; SMILES COc1ccc2ccc(=O)oc2c1O[C@@H]1O[C@H](CO)[C@@H](O)[C@H](O)[C@H]1O; InChIKey XFPZIWLMBRQHFB-HMXKMONRSA-N; MetaCyc CPD-21597
umbelliferone glucoside (cpd45713): formula C15H16O8, charge 0, mass 324.287; SMILES O=c1ccc2ccc(O[C@@H]3O[C@H](CO)[C@@H](O)[C@H](O)[C@H]3O)cc2o1; InChIKey VPAOSFFTKWUGAD-TVKJYDDYSA-N; synonyms 7-hydroxycoumarin glucoside; skimmin; MetaCyc CPD-21593
6"-O-malonylesculin (cpd45714): formula C18H17O12, charge -1, mass 425.325; SMILES O=C([O-])CC(=O)OC[C@H]1O[C@@H](Oc2cc3ccc(=O)oc3cc2O)[C@H](O)[C@@H](O)[C@@H]1O; InChIKey LWNWBDBVPGHLAU-TTWKMZFLSA-M; synonyms esculin 6"-malonate; MetaCyc CPD-21642
3-hydroxycoumarin glucoside (cpd45715): formula C15H16O8, charge 0, mass 324.287; SMILES O=c1oc2ccccc2cc1O[C@@H]1O[C@H](CO)[C@@H](O)[C@H](O)[C@H]1O; InChIKey ITCLPDPQNXDHDD-ZHZXCYKASA-N; synonyms 3-O-beta-D-glucosyl-3-hydroxycoumarin; MetaCyc CPD-21595
3-hydroxycoumarin (cpd45716): formula C9H5O3, charge -1, mass 162.145; SMILES O=c1oc2ccccc2cc1[O-]; InChIKey MJKVTPMWOKAVMS-UHFFFAOYSA-M; synonyms 3-hydroxychromen-2-one; MetaCyc CPD-21586
magnolioside (cpd45717): formula C16H18O9, charge 0, mass 354.313; SMILES COc1cc2oc(=O)ccc2cc1O[C@@H]1O[C@H](CO)[C@@H](O)[C@H](O)[C@H]1O; InChIKey WBAVLTNIRYDCPM-YMILTQATSA-N; synonyms esculin methyl ether; methylesculin; MetaCyc CPD-21596
daphnetin 7-O-methyl ether (cpd45718): formula C10H8O4, charge 0, mass 192.171; SMILES COc1ccc2ccc(=O)oc2c1O; InChIKey KIGCGZUAVODHMD-UHFFFAOYSA-N; synonyms 8-hydroxy-7-methoxychromen-2-one; daphnetin 7-methyl ether; MetaCyc CPD-21587
N-demethylansamitocin P-1 (cpd45719): formula C29H37ClN2O9, charge 0, mass 593.072; SMILES COc1cc2cc(c1Cl)NC(=O)C[C@H](OC(C)=O)[C@]1(C)O[C@H]1[C@H](C)[C@@H]1C[C@@](O)(NC(=O)O1)[C@H](OC)/C=C/C=C(\C)C2; InChIKey IDPXHMRTHALESG-MYCRQBNTSA-N; synonyms N-demethyl-AP-1; PND-1; MetaCyc CPD-25400
N-demethylansamitocin P-2 (cpd45720): formula C30H39ClN2O9, charge 0, mass 607.099; SMILES CCC(=O)O[C@H]1CC(=O)Nc2cc(cc(OC)c2Cl)C/C(C)=C/C=C/[C@@H](OC)[C@@]2(O)C[C@H](OC(=O)N2)[C@@H](C)[C@@H]2O[C@@]12C; InChIKey IZWRFNLCEHGRDX-SLZDMNIRSA-N; synonyms N-demethyl-AP-2; PND-2; MetaCyc CPD-25401
poly(2,5-ethylene furandicarboxylate) (cpd45721): formula C8H6O5R2, charge 0; SMILES *CCOC(=O)c1ccc(C(=O)O*)o1; synonyms PEF; polyethylene-2,5-furandicarboxylate; MetaCyc CPD-22498
5-(ethoxycarbonyl)furan-2-carboxylate (cpd45722): formula C8H7O5, charge -1, mass 183.14; SMILES CCOC(=O)c1ccc(C(=O)[O-])o1; InChIKey SMMNUDQGZVFDTO-UHFFFAOYSA-M; MetaCyc CPD-22499
N-demethylansamitocin P-4 (cpd45723): formula C32H43ClN2O9, charge 0, mass 635.153; SMILES COc1cc2cc(c1Cl)NC(=O)C[C@H](OC(=O)CC(C)C)[C@]1(C)O[C@H]1[C@H](C)[C@@H]1C[C@@](O)(NC(=O)O1)[C@H](OC)/C=C/C=C(\C)C2; InChIKey RQUHJYCPMFCPFX-ZYDCHBRHSA-N; synonyms N-demethyl-AP-4; PND-4; MetaCyc CPD-25402
nicotabaflavonoidglycoside (cpd45724): formula C47H59O16, charge -1, mass 880.981; SMILES CC1=C\C(c2c([O-])cc(O)c3c(=O)c(O[C@@H]4O[C@H](CO[C@@H]5O[C@@H](C)[C@H](O)[C@@H](O)[C@H]5O)[C@@H](O)[C@H](O)[C@H]4O)c(-c4ccc(O)c(O)c4)oc23)/C=C(\C)CC/C=C(\C)CC[C@@H](C(C)C)\C=C\1; InChIKey WDEIEDTVEIUSST-OIUIXFLSSA-M; MetaCyc CPD-21598
(7E)-hexadecenoate (cpd45725): formula C16H29O2, charge -1, mass 253.404; SMILES CCCCCCCC/C=C/CCCCCC(=O)[O-]; InChIKey PJHOFUXBXJNUAC-MDZDMXLPSA-M; synonyms (7E)-hexadec-7-enoate; (7E)-hexadecenoic acid; hypogeate; hypogeic acid; MetaCyc CPD-24530
quercetin 3-O-beta-D-xylopyranoside (cpd45726): formula C20H17O11, charge -1, mass 433.348; SMILES O=c1c(O[C@@H]2OC[C@@H](O)[C@H](O)[C@H]2O)c(-c2ccc(O)c(O)c2)oc2cc([O-])cc(O)c12; InChIKey PZZRDJXEMZMZFD-BWYUNELBSA-M; synonyms quercetin 3-O-beta-xyloside; reynautrin; MetaCyc CPD-21621
quercetin 3-O-(6"-O-malonyl)galactoside (cpd45727): formula C24H20O15, charge -2, mass 548.413; SMILES O=C([O-])CC(=O)OC[C@H]1O[C@@H](Oc2c(-c3ccc(O)c(O)c3)oc3cc([O-])cc(O)c3c2=O)[C@H](O)[C@@H](O)[C@H]1O; InChIKey NBQPHANHNTWDML-YYYZAYPPSA-L; synonyms quercetin 3-(6''-malonylgalactoside); MetaCyc CPD-21633
mertansine (cpd45728): formula C35H48ClN3O10S, charge 0, mass 738.291; SMILES COc1cc2cc(c1Cl)N(C)C(=O)C[C@H](OC(=O)[C@@H](C)N(C)C(=O)CCS)[C@]1(C)O[C@H]1[C@H](C)[C@@H]1C[C@@](O)(NC(=O)O1)[C@H](OC)/C=C/C=C(\C)C2; InChIKey ANZJBCHSOXCCRQ-GPQZUGOWSA-N; synonyms DM1; maytansinoid DM1; MetaCyc CPD-25409
ansamitocin P2 (cpd45729): formula C31H41ClN2O9, charge 0, mass 621.126; SMILES CCC(=O)O[C@H]1CC(=O)N(C)c2cc(cc(OC)c2Cl)C/C(C)=C/C=C/[C@@H](OC)[C@@]2(O)C[C@H](OC(=O)N2)[C@@H](C)[C@@H]2O[C@@]12C; InChIKey DGBBXVWXOHSLTG-UMDRASRXSA-N; synonyms AP-2; MetaCyc CPD-25398
ansamitocin P4 (cpd45730): formula C33H45ClN2O9, charge 0, mass 649.179; SMILES COc1cc2cc(c1Cl)N(C)C(=O)C[C@H](OC(=O)CC(C)C)[C@]1(C)O[C@H]1[C@H](C)[C@@H]1C[C@@](O)(NC(=O)O1)[C@H](OC)/C=C/C=C(\C)C2; InChIKey BGEJBAMYTJMJPW-LTTXGFGHSA-N; synonyms AP-4; MetaCyc CPD-25399
8-chloro-6-O-glucosyl-2-(2-phenylethyl)chromone (cpd45731): formula C23H23ClO8, charge 0, mass 462.883; SMILES O=c1cc(CCc2ccccc2)oc2c(Cl)cc(O[C@@H]3O[C@H](CO)[C@@H](O)[C@H](O)[C@H]3O)cc12; InChIKey KHJGBDPZUWVAPY-ZFVIQDPVSA-N; synonyms 8-chloro-2-(2-phenylethyl)chromone-6-O-glucoside; MetaCyc CPD-21627
maytansine (cpd45732): formula C34H46ClN3O10, charge 0, mass 692.204; SMILES COc1cc2cc(c1Cl)N(C)C(=O)C[C@H](OC(=O)[C@@H](C)N(C)C(C)=O)[C@]1(C)O[C@H]1[C@H](C)[C@@H]1C[C@@](O)(NC(=O)O1)[C@H](OC)/C=C/C=C(\C)C2; InChIKey WKPWGQKGSOKKOO-HBDUBZSXSA-N; MetaCyc CPD-25407
8-chloro-6-O-(6"-O-malonyl)-beta-D-glucoside-2-(2-phenylethyl)chromone (cpd45733): formula C26H24ClO11, charge -1, mass 547.922; SMILES O=C([O-])CC(=O)OC[C@H]1O[C@@H](Oc2cc(Cl)c3oc(CCc4ccccc4)cc(=O)c3c2)[C@H](O)[C@@H](O)[C@@H]1O; InChIKey AMVPWVZZEOBRJT-BFEIJTHESA-M; MetaCyc CPD-21629
ansamitocin P1 (cpd45734): formula C30H39ClN2O9, charge 0, mass 607.099; SMILES COc1cc2cc(c1Cl)N(C)C(=O)C[C@H](OC(C)=O)[C@]1(C)O[C@H]1[C@H](C)[C@@H]1C[C@@](O)(NC(=O)O1)[C@H](OC)/C=C/C=C(\C)C2; InChIKey MQYZCKOGTWYJAZ-SRJPUCLNSA-N; synonyms AP-1; MetaCyc CPD-25397
2-carboxyarabinitol-1,5-diphosphate (cpd45735): formula C6H9O13P2, charge -5, mass 351.077; SMILES O=C([O-])C(O)(COP(=O)([O-])[O-])[C@H](O)[C@H](O)COP(=O)([O-])[O-]; InChIKey ITHCSGCUQDMYAI-ZMIZWQJLSA-I; synonyms 2-carboxy-D-arabinitol 1,5-bisphosphate; CABP; MetaCyc CPD-23670
cholesteryl erucate (cpd45740): formula C49H86O2, charge 0, mass 707.217; SMILES CCCCCCCC/C=C\CCCCCCCCCCCC(=O)O[C@H]1CC[C@@]2(C)C(=CC[C@H]3[C@@H]4CC[C@H]([C@H](C)CCCC(C)C)[C@@]4(C)CC[C@@H]32)C1; InChIKey SQHUGNAFKZZXOT-QXAJUEOOSA-N; synonyms cholesterol (13Z)-docosenoate; cholesterol erucate; cholesteryl (13Z)-docosenoate; MetaCyc CPD-21819; reaction: Cholesterol + (13Z)-docos-13-enoyl-CoA <=> CoA + cholesteryl erucate (rxn60551)
a peptidoglycan cleavage product 2 (L. plantarum) (cpd45741): formula C47H76N10O25, charge -2, mass 1180.162; SMILES CC(=O)N[C@@H]1[C@@H](O[C@H](C)C(=O)N[C@@H](C)C(=O)N[C@H](CCC(=O)N[C@@H](CCC[C@@H](NC(=O)[C@@H](C)NC(=O)[C@@H]([NH3+])CCC[C@@H]([NH3+])C(=O)[O-])C(=O)[O-])C(=O)N[C@H](C)C(=O)[O-])C(=O)[O-])[C@H](O[C@@H]2O[C@H](CO)[C@@H](O)[C@H](O)[C@H]2NC(C)=O)[C@@H](CO)O[C@H]1O; InChIKey YVCGGRVYWLWQML-CVVICXHZSA-L; MetaCyc CPD-24854; reaction: H2O + a peptidoglycan with cross-links (L. plantarum) <=> a peptidoglycan cleavage product 2 (L. plantarum) + a peptide cleavage product 1 (L. plantarum) (rxn59301)
cholest-5-en-3beta-yl (13Z,16Z-docosadienoate) (cpd45742): formula C49H84O2, charge 0, mass 705.201; SMILES CCCCC/C=C\C/C=C\CCCCCCCCCCCC(=O)O[C@H]1CC[C@@]2(C)C(=CC[C@H]3[C@@H]4CC[C@H]([C@H](C)CCCC(C)C)[C@@]4(C)CC[C@@H]32)C1; InChIKey YSGVSTJGBYXXIM-GFMQGYSGSA-N; synonyms 22:2 cholesterol ester; CE(22:2(13Z,16Z)); cholesteryl docosadienoate; MetaCyc CPD-21817; reaction: Cholesterol + (13Z,16Z)-Docosadi-13,16-enoyl-CoA <=> CoA + cholest-5-en-3beta-yl (13Z,16Z-docosadienoate) (rxn59469)
cholesteryl docosahexaenoate (cpd45744): formula C49H76O2, charge 0, mass 697.138; SMILES CC/C=C\C/C=C\C/C=C\C/C=C\C/C=C\C/C=C\CCC(=O)O[C@H]1CC[C@@]2(C)C(=CC[C@H]3[C@@H]4CC[C@H]([C@H](C)CCCC(C)C)[C@@]4(C)CC[C@@H]32)C1; InChIKey VOEVEGPMRIYYKC-HNJOWPRISA-N; synonyms cholesteryl (4Z,7Z,10Z,13Z,16Z,19Z)-docosahexaenoate; MetaCyc CPD-21823; reaction: Cholesterol + (4Z,7Z,10Z,13Z,16Z,19Z)-Docosahexaenoyl-CoA <=> CoA + cholesteryl docosahexaenoate (rxn58223)
cholesteryl nervonate (cpd45745): formula C51H90O2, charge 0, mass 735.271; SMILES CCCCCCCC/C=C\CCCCCCCCCCCCCC(=O)O[C@H]1CC[C@@]2(C)C(=CC[C@H]3[C@@H]4CC[C@H]([C@H](C)CCCC(C)C)[C@@]4(C)CC[C@@H]32)C1; InChIKey PUKCXSHDVCMMAN-FYGHJIOESA-N; synonyms cholesterol (15Z)-tetracosenoate; cholesterol nervonate; cholesteryl (15Z)-tetracosenoate; MetaCyc CPD-21818; reaction: Cholesterol + Nervonoyl-CoA <=> CoA + cholesteryl nervonate (rxn60709)
a peptide cleavage product 1 (L. plantarum) (cpd45746): formula C27H42N4O17, charge -2, mass 694.645; SMILES CC(=O)N[C@@H]1[C@@H](O[C@H](C)C(=O)N[C@@H](C)C(=O)N[C@H](CCC(=O)[O-])C(=O)[O-])[C@H](O[C@@H]2O[C@H](CO)[C@@H](O)[C@H](O)[C@H]2NC(C)=O)[C@@H](CO)O[C@H]1O; InChIKey ZIRNZNIZUAXLNB-QRZOAFCBSA-L; MetaCyc CPD-24853; reaction: H2O + a peptidoglycan with cross-links (L. plantarum) <=> a peptidoglycan cleavage product 2 (L. plantarum) + a peptide cleavage product 1 (L. plantarum) (rxn59301)
cholesteryl butanoate (cpd45748): formula C31H52O2, charge 0, mass 456.751; SMILES CCCC(=O)O[C@H]1CC[C@@]2(C)C(=CC[C@H]3[C@@H]4CC[C@H]([C@H](C)CCCC(C)C)[C@@]4(C)CC[C@@H]32)C1; InChIKey CKDZWMVGDHGMFR-GTPODGLVSA-N; synonyms cholesteryl butyrate; MetaCyc CPD-21825; reaction: Butyryl-CoA + Cholesterol <=> CoA + cholesteryl butanoate (rxn60400)
chaxamycin B (cpd45749): formula C35H44NO9, charge -1, mass 623.742; SMILES CC1=C2NC(=O)/C=C\C=C\[C@H](C)[C@H](O)[C@@H](C)[C@@H](O)[C@@H](C)[C@H](O)[C@H](C)[C@@H](O)[C@@H](C)/C=C(\C)C(=O)c3c([O-])c(C)cc(c3C1=O)C2=O; InChIKey YIELQFCSZNNHLS-AIGVRGBASA-M; MetaCyc CPD-21891; reaction: S-Adenosyl-L-methionine + 3-demethylchaxamycin B <=> S-Adenosyl-homocysteine + H+ + chaxamycin B (rxn59773)
cholesteryl hexanoate (cpd45750): formula C33H56O2, charge 0, mass 484.804; SMILES CCCCCC(=O)O[C@H]1CC[C@@]2(C)C(=CC[C@H]3[C@@H]4CC[C@H]([C@H](C)CCCC(C)C)[C@@]4(C)CC[C@@H]32)C1; InChIKey FPBODWXATDKICU-FLFWOSPYSA-N; synonyms cholesteryl caproate; MetaCyc CPD-21820; reaction: Cholesterol + Hexanoyl-CoA <=> CoA + cholesteryl hexanoate (rxn59788)
cholesteryl decanoate (cpd45751): formula C37H64O2, charge 0, mass 540.911; SMILES CCCCCCCCCC(=O)O[C@H]1CC[C@@]2(C)C(=CC[C@H]3[C@@H]4CC[C@H]([C@H](C)CCCC(C)C)[C@@]4(C)CC[C@@H]32)C1; InChIKey LJGMGXXCKVFFIS-IATSNXCDSA-N; synonyms cholesteryl caprate; MetaCyc CPD-21826; reaction: Cholesterol + Decanoyl-CoA <=> CoA + cholesteryl decanoate (rxn59634)
cholesteryl propanoate (cpd45752): formula C30H50O2, charge 0, mass 442.724; SMILES CCC(=O)O[C@H]1CC[C@@]2(C)C(=CC[C@H]3[C@@H]4CC[C@H]([C@H](C)CCCC(C)C)[C@@]4(C)CC[C@@H]32)C1; InChIKey CCORPVHYPHHRKB-NXUCFJMCSA-N; synonyms cholesteryl propionate; MetaCyc CPD-21821; reaction: Propionyl-CoA + Cholesterol <=> CoA + cholesteryl propanoate (rxn57140)